One subsystem of Herrgård2008_MetabolicNetwork_Yeast (BioModels MODEL0072364382), a genome-scale metabolic model of Saccharomyces cerevisiae: 4 reactions.

reaction | equation | compartment | EC | gene rule | PMID
CO2 Golgi transport | CO2 [cytoplasm] <=> CO2 [Golgi] | several | - | - | -
GDP-mannose antiport | GDP-D-mannose [cytoplasm] + GMP [Golgi] <=> GMP [cytoplasm] + GDP-D-mannose [Golgi] | several | - | - | 9395539
GDP Golgi transport via proton anitport | H+ [cytoplasm] + GDP [Golgi] <=> GDP [cytoplasm] + H+ [Golgi] | several | - | - | -
UDPgalactose transport (Golgi apparatus) | UDPgalactose [cytoplasm] <=> UDPgalactose [Golgi] | several | - | - | 11284009

Subsystem: Transport, Golgi Apparatus